# Eif2ak1

Organism: Mus musculus
Source: iPTMnet
Note: the organism is that of the substrates

Substrates (phosphorylation sites) (1):
- Eif2ak1 (eukaryotic translation initiation factor 2 alpha kinase 1): T483 (UniProt); T485 (UniProt); T490 (UniProt); PMID 12767237
